Decrease, circulating testosterone levels
Key event 1690, AOP-Wiki

Level of organisation: Tissue
Organ: blood
Component: process hormone biosynthetic process (GO:0042446), object testosterone (CHEBI:17347), action decreased
Component: process testosterone biosynthetic process (GO:0061370), object testosterone (CHEBI:17347), action decreased
Upstream events: Reduction, Testosterone synthesis in Leydig cells; Inhibition, 5α-reductase; Decreased, cholesterol; Reduction, dehydroepiandrosterone; Reduction, androstenedione; Decrease, intratesticular testosterone levels; Decreased, steroidogenic protein expression; Repressed expression of steroidogenic enzymes
Downstream events: Malformation, Male reproductive tract; Increase, Luteinizing hormone (LH); Decreased sperm quantity or quality in the adult, Decreased fertility; Increased, Leutinizing hormone (LH); malformed, Male reproductive tract; Decrease, dihydrotestosterone (DHT) levels; Decrease, androgen receptor activation; anogenital distance (AGD), decreased; Reduction, Plasma 17beta-estradiol concentrations; Reduction, the ratio of 17beta-estradiol/11-Keto Testosterone in plasma; Epididymal agenesis; Hypospadias, increased; Nipple retention (NR), increased; Impaired, Spermatogenesis
Taxa (evidence): mammals (high)
Life stages: During development and at adulthood (high)
Sex: Male (high), Female (high)

Part of:
- PPARα activation in utero leading to impaired fertility in males (AOP 18, as key event)
- PPARα activation leading to impaired fertility in adult male rodents (AOP 51, as key event)
- Glucocorticoid Receptor (GR) Mediated Adult Leydig Cell Dysfunction Leading to Decreased Male Fertility (AOP 64, as key event)
- Inhibition of 5α-reductase leading to Leydig cell tumors (in rat) (AOP 120, as key event)
- HMG-CoA reductase inhibition leading to decreased fertility (AOP 124, as key event)
- Inhibition of 17α-hydrolase/C 10,20-lyase (Cyp17A1) activity leads to birth reproductive defects (cryptorchidism) in male (mammals) (AOP 288, as key event)
- Decreased testosterone synthesis leading to short anogenital distance (AGD) in male (mammalian) offspring (AOP 307, as key event)
- Androgen receptor agonism leading to reproduction dysfunction （in zebrafish） (AOP 496, as key event)
- Decreased, Chicken Ovalbumin Upstream Promoter Transcription Factor II (COUP-TFII) leads to Impaired, Spermatogenesis (AOP 526, as key event)
- Decreased testosterone synthesis leading to hypospadias in male (mammalian) offspring (AOP 570, as key event)
- Decreased testosterone synthesis leading to increased nipple retention (NR) in male (rodent) offspring (AOP 575, as key event)
- Emerging OPFRS reproductive outcome pathway (AOP 595, as key event)

How it works:
Testosterone is an endogenous steroid hormone that acts by binding the androgen receptor (AR) in androgen-responsive tissues (Murashima et al., 2015). As with all steroid hormones, testosterone is produced through steroidogenesis, an enzymatic pathway converting cholesterol into all the downstream steroid hormones. Briefly, androstenedione or androstenediol is converted to testosterone by the enzymes 17β-hydroxysteroid dehydrogenase (HSD) or 3β-HSD, respectively. Testosterone can then be converted to the more potent androgen, dihydrotestosterone (DHT) by 5α-reductase, or aromatized by CYP19A1 (Aromatase) into estrogens. Testosterone secreted in blood circulation can be found free or bound to SHBG or albumin (Trost & Mulhall, 2016).
Testosterone is produced mainly by the testes (in males), ovaries (in females), and to a lesser degree in the adrenal glands. The output of testosterone from different tissues varies with life stages. During fetal development, testosterone is crucial for the differentiation of male reproductive tissues and the overall male phenotype. In adulthood, testosterone synthesis is controlled by the Hypothalamus-Pituitary-Gonadal (HPG) axis. GnRH is released from the hypothalamus inducing LH pulses secreted by the anterior pituitary. This LH surge leads to increased testosterone production, both in testes (males) and ovaries (females). If testosterone reaches low levels, this axis is once again stimulated to increase testosterone synthesis. This feedback loop is essential for maintenance of appropriate testosterone levels (Chandrashekar & Bartke, 1998; Ellis et al., 1983; Rey, 2021).
By disrupting e.g. steroidogenesis or the HPG-axis, testosterone synthesis or homeostasis may be disrupted which can lead to less testosterone being synthesized and released into circulation.
General role in biology
Androgens are essential hormones responsible for the development of the male phenotype during fetal life and for sexual maturation at puberty. In adulthood, androgens remain essential for the maintenance of male reproductive function and behavior but is also essential for female fertility. Apart from their effects on reproduction, androgens affect a wide variety of non-reproductive tissues such as skin, bone, muscle, and brain (Heemers et al 2006). Androgens, principally testosterone and DHT, exert most of their effects by interacting with the AR (Murashima et al 2015).

How it is measured or detected:
Testosterone levels can be quantified in serum (in vivo), cell culture medium (in vitro), or tissue (ex vivo, in vitro). Methods include traditional immunoassays such as ELISA and RIA, advanced techniques like LC-MS/MS, and liquid scintillation spectrometry following radiolabeling (Shiraishi et al., 2008).
The H295R Steroidogenesis Assay (OECD TG 456) is (currently; anno 2025) primarily used to measure estradiol and testosterone production. This validated OECD test guideline uses adrenal H295R cells, with hormone levels measured in the cell culture medium (OECD, 2011). H295R adrenocortical carcinoma cells express the key enzymes and hormones of the steroidogenic pathway, enabling broad analysis of steroidogenesis disruption by quantifying hormones in the medium using LC-MS/MS. Initially designed to assess testosterone and estradiol levels, the assay now extends to additional steroid hormones, such as progesterone and pregnenolone. The U.S. EPA’s ToxCast program further advanced this method, enabling high-throughput measurement of 11 steroidogenesis-related hormones (Haggard et al., 2018). While the H295R assay indirectly reflects disruptions in overall steroidogenesis (e.g., changes in testosterone levels), it does not provide mechanistic insights.
Testosterone can be measured by immunoassays and by isotope-dilution gas chromatography-mass spectrometry in serum (Taieb et al., 2003; Paduch et al., 2014). Testosterone levels may also be measured by: Fish Lifecycle Toxicity Test (FLCTT) (US EPA OPPTS 850.1500), Male pubertal assay (PP Male Assay) (US EPA OPPTS 890.1500), OECD TG 441: Hershberger Bioassay in Rats (H Assay).

Taxonomic applicability:
This key event (KE) is applicable to all mammals, as the synthesis and role of testosterone are evolutionarily conserved (Vitousek et al., 2018). Both sexes produce and require testosterone, which plays critical roles throughout life, from development to adulthood; albeit there are differences in life stages when testosterone exert specific effects and function (Luetjens & Weinbauer, 2012; Naamneh Elzenaty et al., 2022). Accordingly, this KE applies to both males and females across all life stages, but life stage should be considered when embedding in AOPs.
Notably, the key enzymes involved in testosterone production first appeared in the common ancestor of amphioxus and vertebrates (Baker, 2011). This suggests that the KE has a broader domain of applicability, encompassing non-mammalian vertebrates. AOP developers are encouraged to integrate additional knowledge to expand its relevance beyond mammals to other vertebrates.

References:
Baker, M.E. (2011). Insights from the structure of estrogen receptor into the evolution of estrogens: implications for endocrine disruption. Biochem Pharmacol, 82(1), 1-8. https://doi.org/10.1016/j.bcp.2011.03.008
Chandrashekar, V., & Bartke, A. (1998). The Role of Growth Hormone in the Control of Gonadotropin Secretion in Adult Male Rats*. Endocrinology, 139(3), 1067–1074. https://doi.org/10.1210/endo.139.3.5816
Ellis, G. B., Desjardins, C., & Fraser, H. M. (1983). Control of Pulsatile LH Release in Male Rats. Neuroendocrinology, 37(3), 177–183. https://doi.org/10.1159/000123540
Haggard, D. E., Karmaus, A. L., Martin, M. T., Judson, R. S., Setzer, R. W., & Paul Friedman, K. (2018). High-Throughput H295R Steroidogenesis Assay: Utility as an Alternative and a Statistical Approach to Characterize Effects on Steroidogenesis. Toxicological Sciences, 162(2), 509–534. https://doi.org/10.1093/toxsci/kfx274
Heemers, H. V, Verhoeven, G., & Swinnen, J. V. (2006). Androgen activation of the sterol regulatory element-binding protein pathway: Current insights. Molecular Endocrinology (Baltimore, Md.), 20(10), 2265–77. doi:10.1210/me.2005-0479
Luetjens, C. M., & Weinbauer, G. F. (2012). Testosterone: biosynthesis, transport, metabolism and (non-genomic) actions. In Testosterone (pp. 15–32). Cambridge University Press. https://doi.org/10.1017/CBO9781139003353.003
Murashima, A., Kishigami, S., Thomson, A., & Yamada, G. (2015). Androgens and mammalian male reproductive tract development. Biochimica et Biophysica Acta (BBA) - Gene Regulatory Mechanisms, 1849(2), 163–170. https://doi.org/10.1016/j.bbagrm.2014.05.020
Naamneh Elzenaty, R., du Toit, T., & Flück, C. E. (2022). Basics of androgen synthesis and action. Best Practice & Research Clinical Endocrinology & Metabolism, 36(4), 101665. https://doi.org/10.1016/j.beem.2022.101665
Paduch, D. A., Brannigan, R. E., Fuchs, E. F., Kim, E. D., Marmar, J. L., & Sandlow, J. I. (2014). The laboratory diagnosis of testosterone deficiency. Urology, 83(5), 980–8. https://doi.org/10.1016/j.urology.2013.12.024
Rey, R. A. (2021). The Role of Androgen Signaling in Male Sexual Development at Puberty. Endocrinology, 162(2). https://doi.org/10.1210/endocr/bqaa215
Shiraishi, S., Lee, P. W. N., Leung, A., Goh, V. H. H., Swerdloff, R. S., & Wang, C. (2008). Simultaneous Measurement of Serum Testosterone and Dihydrotestosterone by Liquid Chromatography–Tandem Mass Spectrometry. Clinical Chemistry, 54(11), 1855–1863. https://doi.org/10.1373/clinchem.2008.103846
Taieb, J., Mathian, B., Millot, F., Patricot, M.-C., Mathieu, E., Queyrel, N., … Boudou, P. (2003). Testosterone measured by 10 immunoassays and by isotope-dilution gas chromatography-mass spectrometry in sera from 116 men, women, and children. Clinical Chemistry, 49(8), 1381–95.
Trost, L. W., & Mulhall, J. P. (2016). Challenges in Testosterone Measurement, Data Interpretation, and Methodological Appraisal of Interventional Trials. The Journal of Sexual Medicine, 13(7), 1029–1046. https://doi.org/10.1016/j.jsxm.2016.04.068
Vitousek, M. N., Johnson, M. A., Donald, J. W., Francis, C. D., Fuxjager, M. J., Goymann, W., Hau, M., Husak, J. F., Kircher, B. K., Knapp, R., Martin, L. B., Miller, E. T., Schoenle, L. A., Uehling, J. J., & Williams, T. D. (2018). HormoneBase, a population-level database of steroid hormone levels across vertebrates. Scientific Data, 5(1), 180097. https://doi.org/10.1038/sdata.2018.97